MFAP5: pathway-derived functional interactions
Reactome functional interaction network. Organism: Homo sapiens.

- MFAP5 inhibits (-) [inhibition, same complex, shared input] NOTCH1.
- MFAP5 inhibits (-) [inhibition] JAG1.
- MFAP5 is acted on by [catalysis] LOX, LOXL1.
- MFAP5 is functionally linked, without direction, to [same complex, shared input] EFEMP1, EFEMP2, ELN, FBLN1, FBLN2, FBLN5, MFAP3, MFAP4, VTN.